# Hepatitis B
Organism: Homo sapiens
Source: DisGeNet, disease

Members (12):
CYP2A6, HP, IFNA13, IFNA2, IFNAR2, IFNB1, IFNG, IFNGR1, IL10RB, LOX, LOXL2, SLC10A1